Beta oxidation of unsaturated fatty acids (n-9) (mitochondrial) in Haemonchus contortus
Subsystem of Haecon_GEMv05, a genome-scale metabolic model of Haemonchus contortus. It holds 21 reactions and 9 genes.

- (13Z)-docosenoyl-CoA + FAD → FADH2 + trans,cis-2,13-docosadienoyl-CoA in the mitochondria. MAR03218 (EC 1.3.8.7, 1.3.8.8, 1.3.8.9, 1.3.99.-), encoded by V3C99_001197 or V3C99_013637.
- H2O + trans,cis-2,13-docosadienoyl-CoA → 3(S)-hydroxy-13-cis-docosenoyl-CoA in the mitochondria. MAR03219 (EC 4.2.1.17), encoded by V3C99_005832.
- 3(S)-hydroxy-13-cis-docosenoyl-CoA + NAD+ → 3-oxo-13cis-docosenoyl-CoA + H+ + NADH in the mitochondria. MAR03220 (EC 1.1.1.35, 1.1.1.211), encoded by V3C99_005832 and V3C99_009075 and V3C99_018939.
- 3-oxo-13cis-docosenoyl-CoA + CoA → (11Z)-eicosenoyl-CoA + acetyl-CoA in the mitochondria. MAR03221 (EC 2.3.1.16, 1.1.1.211), encoded by V3C99_000507 and V3C99_002456 and V3C99_005832.
- (11Z)-eicosenoyl-CoA + FAD → FADH2 + trans,cis-2,11-eicosadienoyl-CoA in the mitochondria. MAR03222 (EC 1.3.8.7, 1.3.8.8, 1.3.8.9, 1.3.99.-), encoded by V3C99_001197 or V3C99_013637.
- H2O + trans,cis-2,11-eicosadienoyl-CoA → 3(S)-hydroxy-11-cis-eicosenoyl-CoA in the mitochondria. MAR03223 (EC 4.2.1.17), encoded by V3C99_005832.
- 3(S)-hydroxy-11-cis-eicosenoyl-CoA + NAD+ → 3-oxo-11-cis-eicosenoyl-CoA + H+ + NADH in the mitochondria. MAR03224 (EC 1.1.1.35, 1.1.1.211), encoded by V3C99_005832 and V3C99_009075 and V3C99_018939.
- 3-oxo-11-cis-eicosenoyl-CoA + CoA → acetyl-CoA + oleoyl-CoA in the mitochondria. MAR03225 (EC 2.3.1.16, 1.1.1.211), encoded by V3C99_000507 and V3C99_002456 and V3C99_005832.
- FAD + oleoyl-CoA → FADH2 + trans,cis-octadeca-2,9-dienoyl-CoA in the mitochondria. MAR03226 (EC 1.3.8.7, 1.3.8.8, 1.3.8.9, 1.3.99.-), encoded by V3C99_001197 or V3C99_013637.
- H2O + trans,cis-octadeca-2,9-dienoyl-CoA → (S)-3-hydroxyoleyleoyl-CoA in the mitochondria. MAR03227 (EC 4.2.1.17), encoded by V3C99_005832.
- (S)-3-hydroxyoleyleoyl-CoA + NAD+ → 3-oxooleoyl-CoA + H+ + NADH in the mitochondria. MAR03228 (EC 1.1.1.35, 1.1.1.211), encoded by V3C99_005832 and V3C99_009075 and V3C99_018939.
- 3-oxooleoyl-CoA + CoA → 7-hexadecenoyl-CoA + acetyl-CoA in the mitochondria. MAR03229 (EC 2.3.1.16, 1.1.1.211), encoded by V3C99_000507 and V3C99_002456 and V3C99_005832.
- 7-hexadecenoyl-CoA + FAD → FADH2 + trans,cis-hexadeca-2,7-dienoyl-CoA in the mitochondria. MAR03230 (EC 1.3.8.7, 1.3.8.8, 1.3.8.9, 1.3.99.-), encoded by V3C99_001197 or V3C99_013637. PMID 1047780, 8973539, 11135616.
- H2O + trans,cis-hexadeca-2,7-dienoyl-CoA → (S)-3-hydroxy-7-hexadecenoyl-CoA in the mitochondria. MAR03231 (EC 4.2.1.17), encoded by V3C99_005832. PMID 9920399, 10407780, 9568246, 7923814.
- (S)-3-hydroxy-7-hexadecenoyl-CoA + NAD+ → 3-oxo-7-hexadecenoyl-CoA + H+ + NADH in the mitochondria. MAR03232 (EC 1.1.1.35, 1.1.1.211), encoded by V3C99_005832 and V3C99_009075 and V3C99_018939. PMID 7923814, 8319713, 11427448, 9920399.
- 3-oxo-7-hexadecenoyl-CoA + CoA → 5-tetradecenoyl-CoA + acetyl-CoA in the mitochondria. MAR03233 (EC 2.3.1.16, 1.1.1.211), encoded by V3C99_000507 and V3C99_002456 and V3C99_005832. PMID 7923814, 9920399, 9568246.
- 5-tetradecenoyl-CoA + FAD → FADH2 + trans,cis-myristo-2,5-dienoyl-CoA in the mitochondria. MAR03234 (EC 1.3.8.7, 1.3.8.8, 1.3.8.9, 1.3.99.-), encoded by V3C99_001197 or V3C99_013637. PMID 1047780, 8973539, 11135616.
- H2O + trans,cis-myristo-2,5-dienoyl-CoA → cis-(3S)-hydroxytetradec-5-enoyl-CoA in the mitochondria. MAR03235 (EC 4.2.1.17), encoded by V3C99_005832. PMID 9568246, 7923814, 9920399, 10407780.
- cis-(3S)-hydroxytetradec-5-enoyl-CoA + NAD+ → 3-oxomyrist-5-enoyl-CoA + H+ + NADH in the mitochondria. MAR03236 (EC 1.1.1.35, 1.1.1.211), encoded by V3C99_005832 and V3C99_009075 and V3C99_018939. PMID 8319713, 11427448, 9920399, 7923814.
- 3-oxomyrist-5-enoyl-CoA + CoA → (3Z)-dodecenoyl-CoA + acetyl-CoA in the mitochondria. MAR03237 (EC 2.3.1.16, 1.1.1.211), encoded by V3C99_000507 and V3C99_002456 and V3C99_005832. PMID 9920399, 9568246, 7923814.
- (2E)-dodecenoyl-CoA ⇌ (3Z)-dodecenoyl-CoA in the mitochondria. 3-cis-Dodecenoyl-CoA delta3-cis-delta2-trans-isomerase (EC 5.3.3.8, 5.3.3.-), encoded by V3C99_011883 or V3C99_013502. PMID 8486162.